FGFR pathway and dysregulation in cancer []
Novel therapies in urothelial carcinoma: a biomarker-driven approach. G Iyer, et al. Ann Oncol. 2018 Dec;29(12):2302-2312. PMC6887951, F4

Candidate Homo sapiens genes, from OCR of the figure and alias matching: FRS2, GRB2, GAB1
